DNA synthesome complex, leukemia cells
Homo sapiens, CORUM

Simian virus 40 (SV40) uses the DNA synthesome complex for its own DNA replication (PMID: 9279361). Since the authors did not specify TOP2, we used TOP2A.

Functions: nucleus; DNA replication
Drugs: Synthetic activity of synthesome-mediated in vitro SV40 origin-dependent DNA synthesis is inhibited addition of gemcitabine (dFdC) and cytarabine (araC) (PMID: 10755321). Using topoisomerase I assays, it was shown that relaxation of supercoiled DNA was inhibited by camptothecin, a (non-FDA approved) topoisomerase Iinhibitor (PMID: 9279361).
Cell line: HL-60 cells
Purification: cosedimentation through density gradient; ion exchange chromatography
Reference: PMID 9279361

Subunits (19):
- POLD4 (DNA polymerase delta 4, accessory subunit): DNA polymerase delta subunit 4
- RFC2 (replication factor C subunit 2): Replication factor C subunit 2
- RFC1 (replication factor C subunit 1): Replication factor C subunit 1
- RPA3 (replication protein A3): Replication protein A 14 kDa subunit
- POLD3 (DNA polymerase delta 3, accessory subunit): DNA polymerase delta subunit 3
- PRIM2 (DNA primase subunit 2): DNA primase large subunit
- PCNA (proliferating cell nuclear antigen): Proliferating cell nuclear antigen
- TOP1 (DNA topoisomerase I): DNA topoisomerase 1
- POLD2 (DNA polymerase delta 2, accessory subunit): DNA polymerase delta subunit 2
- RPA1 (replication protein A1): Replication protein A 70 kDa DNA-binding subunit
- RFC3 (replication factor C subunit 3): Replication factor C subunit 3
- RFC4 (replication factor C subunit 4): Replication factor C subunit 4
- RFC5 (replication factor C subunit 5): Replication factor C subunit 5
- PRIM1 (DNA primase subunit 1): DNA primase small subunit
- POLA2 (DNA polymerase alpha 2, accessory subunit): DNA polymerase alpha subunit B
- POLD1 (DNA polymerase delta 1, catalytic subunit): DNA polymerase delta catalytic subunit
- TOP2A (DNA topoisomerase II alpha): DNA topoisomerase 2-alpha
- POLA1 (DNA polymerase alpha 1, catalytic subunit): DNA polymerase alpha catalytic subunit
- RPA2 (replication protein A2): Replication protein A 32 kDa subunit
